Organism: Homo sapiens

Regulation collected from pathway and interaction resources:
GRK2 (G protein-coupled receptor kinase 2) inhibits [this gene product] [SIGNOR; PMID 27568556]
Signalling regulators without a cited paper, each activates [this gene product]: PDYN [KEGG]
AR (Androgen receptor) regulates transcription of [this gene product] [HTRIdb; PMID 20610535]
E2F4 (Transcription factor E2F4) regulates transcription of [this gene product] [HTRIdb; PMID 17531812]
hsa-miR-638 targets the mRNA of [this gene product] [ncRDeathDB; PMID 25650662]
hsa-miR-877 targets the mRNA of [this gene product] [miRecords; PMID 21914725]
hsa-miR-877* targets the mRNA of [this gene product] [miRecords; PMID 21914725]

Intercellular roles and location: intracellular

Target: TP53INP2
Identifier: Q8IXH6
Protein name: Tumor protein p53-inducible nuclear protein 2